Ppp1r9a: innate immunity interactions
Curated in InnateDB. Organism: Mus musculus.

- Zfp322a interacts with Ppp1r9a (physical association; Ppp1r9a dna). chromatin immunoprecipitation array, embryonic stem cell line, PMID 24550733